Effect of reprogramming macrophage glucose metabolism on ferroptosis signaling
Ferroptosis-driven metabolic reprogramming in macrophages: Reshaping glucose utilization landscapes. Yasheng Deng, et al. Chin Med J (Engl). 2026 Mar 17;139(9). PMC13120629, F4

Effect of reprogramming macrophage glucose metabolism on ferroptosis signaling. The schematic integrates how M1 and M2 macrophage-specific metabolic programs differentially configure the ferroptosis machinery. M1 macrophages, despite having a high labile iron pool, are resistant to ferroptosis due to a metabolic configuration that supports robust antioxidant defense: high glycolytic and PPP flux ensures ample NADPH production. Conversely, M2 macrophages, reliant on OXPHOS and with lower glycolytic/PPP activity, lack this metabolic capacity for rapid antioxidant generation, making them more sensitive to ferroptosis inducers. α-KG: α-Ketoglutarate; Acetyl-CoA: Acetyl–coenzyme A; CoQ: Coenzyme; CoQH2: Ubiquinol; CPT1: Carnitine palmitoyltransferase 1; F-6-P: Fructose 6-phosphate; FAO: Fatty acid oxidation; G-6-P: Glucose 6-phosphate; GLS: Glutaminase; GPX4: GSH peroxidase 4; HIF-1α: Hypoxia inducible factor-1α; FSP1: Ferroptosis suppressor protein 1; IDH: Isocitrate dehydrogenase; NADPH: Nicotinamide adenine dinucleotide phosphate; Nrf2: Nuclear factor E2-related factor 2; OXPHOS: Oxidative phosphorylation; PDH: Pyruvate dehydrogenase; PKM2: Pyruvate kinase M2; PPP: Pentose phosphate pathway; PUFA: Polyunsaturated fatty acid; ROS: Reactive oxygen species; SDH: Succinate dehydrogenase; SLC7A11: Solute carrier family 7 member 11; TCA: Tricarboxylic acid. Drawn by Figdraw

Text mining of the figure suggests these Homo sapiens genes: HK2, SLC7A11, ASCL4, GPX4
